Thiamine diphosphate biosynthesis in Salmonella heidelberg (strain SL476)

Class: Cofactor biosynthesis

Member: Phosphomethylpyrimidine synthase, gene thiC (SeHA_C4494), UniProt B4TCT3, EC 4.1.99.17
  5-amino-1-(5-phospho-beta-D-ribosyl)imidazole + S-adenosyl-L-methionine = 4-amino-2-methyl-5-(phosphooxymethyl)pyrimidine + CO + 5'-deoxyadenosine + formate + L-methionine + 3 H(+) [RHEA:24840]
  Cofactors: [4Fe-4S] cluster
  Evidence for the pathway: by sequence model
Member: tRNA sulfurtransferase, gene thiI (SeHA_C0527), UniProt B4T8R6, EC 2.8.1.4
  [ThiI sulfur-carrier protein]-S-sulfanyl-L-cysteine + a uridine in tRNA + 2 reduced [2Fe-2S]-[ferredoxin] + ATP + H(+) = [ThiI sulfur-carrier protein]-L-cysteine + a 4-thiouridine in tRNA + 2 oxidized [2Fe-2S]-[ferredoxin] + AMP + diphosphate [RHEA:24176]
  [ThiS sulfur-carrier protein]-C-terminal Gly-Gly-AMP + S-sulfanyl-L-cysteinyl-[cysteine desulfurase] + AH2 = [ThiS sulfur-carrier protein]-C-terminal-Gly-aminoethanethioate + L-cysteinyl-[cysteine desulfurase] + A + AMP + 2 H(+) [RHEA:43340]
  Location: Cytoplasm
  Evidence for the pathway: by sequence model

Sub-pathway: 4-methyl-5-(2-phosphoethyl)-thiazole from 5-(2-hydroxyethyl)-4-methylthiazole
Step 1 of 1: Hydroxyethylthiazole kinase, gene thiM (SeHA_C2379), UniProt B4T9W1, EC 2.7.1.50
  5-(2-hydroxyethyl)-4-methylthiazole + ATP = 4-methyl-5-(2-phosphooxyethyl)-thiazole + ADP + H(+) [RHEA:24212]
  Cofactors: Mg(2+)
  Function: Catalyzes the phosphorylation of the hydroxyl group of 4-methyl-5-beta-hydroxyethylthiazole (THZ).
  Evidence for the pathway: by sequence model

Sub-pathway: thiamine phosphate from 4-amino-2-methyl-5-diphosphomethylpyrimidine and 4-methyl-5-(2-phosphoethyl)-thiazole
Step 1 of 1: Thiamine-phosphate synthase, gene thiE (SeHA_C4493), UniProt B4TCT2, EC 2.5.1.3
  2-[(2R,5Z)-2-carboxy-4-methylthiazol-5(2H)-ylidene]ethyl phosphate + 4-amino-2-methyl-5-(diphosphooxymethyl)pyrimidine + 2 H(+) = thiamine phosphate + CO2 + diphosphate [RHEA:47844]
  2-(2-carboxy-4-methylthiazol-5-yl)ethyl phosphate + 4-amino-2-methyl-5-(diphosphooxymethyl)pyrimidine + 2 H(+) = thiamine phosphate + CO2 + diphosphate [RHEA:47848]
  4-methyl-5-(2-phosphooxyethyl)-thiazole + 4-amino-2-methyl-5-(diphosphooxymethyl)pyrimidine + H(+) = thiamine phosphate + diphosphate [RHEA:22328]
  Cofactors: Mg(2+)
  Evidence for the pathway: by sequence model

Sub-pathway: thiamine phosphate from thiamine
Step 1 of 1: Thiamine kinase, gene thiK (SeHA_C1322), UniProt B4TFI3, EC 2.7.1.89
  thiamine + ATP => thiamine phosphate + ADP + H(+) [RHEA:12012]
  Evidence for the pathway: by sequence model
